MNXR149319: geranyl-diphosphate diphosphate-lyase [cyclizing, (-)-alpha-pinene-forming]

Reaction: (2E)-geranyl diphosphate = diphosphate + (1S,5S)-alpha-pinene
Mass and charge balanced.
Compounds:
- (2E)-geranyl diphosphate (MNXM100; chebi:58057), C10H17O7P2, charge -3, SMILES CC(C)=CCC/C(C)=C/COP(=O)([O-])OP(=O)([O-])[O-]
- diphosphate (MNXM11; chebi:33019), HO7P2, charge -3, SMILES [H]OP(=O)([O-])OP(=O)([O-])[O-]
- (1S,5S)-alpha-pinene (MNXM1364659; chebi:28660), C10H16, charge 0, SMILES CC1=CC[C@H]2C[C@@H]1C2(C)C
EC numbers: 4.2.3.119 ((-)-alpha-pinene synthase)

The same reaction in each source database:
- KEGG R05765 (geranyl-diphosphate diphosphate-lyase [cyclizing, (-)-alpha-pinene-forming]): Geranyl diphosphate <=> (-)-alpha-Pinene + Diphosphate
- MetaCyc RXN-5106: geranyl diphosphate => (-)-alpha-pinene + diphosphate
- Rhea 25488: (2E)-geranyl diphosphate = (1S,5S)-alpha-pinene + diphosphate
- ModelSEED rxn04018 (geranyl-diphosphate diphosphate-lyase [cyclizing, (-)-alpha-pinene-forming]; (-)-(1S,5S)-pinene synthase; (-)-alpha-pinene synthase; R05765; beta-geraniolene synthase; geranyl-diphosphate diphosphate-lyase (cyclizing, pinene-forming); geranyldiphosphate diphosphate lyase (pinene forming)): Geranyldiphosphate = PPi + H+ + alpha-Pinene
